Phenylalanine metabolism

ModelSEED model template for fungi. Each reaction is followed by the functional roles that bring it into a model.

NAD + CoA + Acetaldehyde <=> NADH + Acetyl-CoA + H+ (rxn00171; conditional)
  requires: Acetaldehyde dehydrogenase (EC 1.2.1.10) OR Acetaldehyde dehydrogenase (acetylating) (EC 1.2.1.10)
Acetyl-CoA + L-Phenylalanine <=> CoA + H+ + N-Acetyl-L-phenylalanine (rxn00492; conditional)
H2O + ATP + L-Phenylalanine <=> PPi + AMP + H+ + D-Phenylalanine (rxn00485; conditional)
2-Oxoglutarate + D-Phenylalanine <=> Phenylpyruvate + D-Glutamate (rxn01156; conditional)
  requires: D-amino-acid transaminase (EC 2.6.1.21)
O2 + Phenylpyruvate => CO2 + 2-Hydroxyphenylacetate (rxn00999; conditional)
  requires: 4-hydroxyphenylpyruvate dioxygenase (EC 1.13.11.27)
O2 + L-Phenylalanine <=> H2O + CO2 + 2-Phenylacetamide (rxn00489; conditional)
  requires: phenylalanine 2-monooxygenase (EC 1.13.12.9)
L-Phenylalanine <=> NH3 + (E)-Cinnamate (rxn00495; conditional)
NADH + Acetate + 2 H+ + Benzoate <=> 2 H2O + NAD + (E)-Cinnamate (rxn01039; gapfilling)
H2O + Hippurate <=> Glycine + Benzoate (rxn01037; conditional)
L-Phenylalanine + H+ => CO2 + Phenethylamine (rxn00497; conditional)
  requires: Aromatic-L-amino-acid decarboxylase (EC 4.1.1.28)
H2O + O2 + Phenethylamine <=> NH3 + H2O2 + alpha-Tolualdehyde (rxn01903; conditional)
  requires: monoamine oxidase (EC 1.4.3.4)
H2O + NAD + alpha-Tolualdehyde <=> NADH + H+ + PACT (rxn01840; conditional)
  requires: Phenylacetaldehyde dehydrogenase (EC 1.2.1.39)
ATP + CoA + PACT => PPi + AMP + H+ + Phenylacetyl-CoA (rxn01842; conditional)
  requires: Phenylacetate-coenzyme A ligase (EC 6.2.1.30) PaaF
L-Glutamine + Phenylacetyl-CoA <=> CoA + H+ + alpha-N-Phenylacetyl-L-glutamine (rxn01878; conditional)
Pyruvate + Acetaldehyde <=> 4-Hydroxy-2-oxovalerate (rxn00540; conditional)
  requires: 4-hydroxy-2-oxovalerate aldolase (EC 4.1.3.-) OR 4-hydroxy-2-oxovalerate aldolase (EC 4.1.3.39)
H2O + Oxopent-4-enoate => 4-Hydroxy-2-oxovalerate (rxn01893; conditional)
  requires: 2-keto-4-pentenoate hydratase (EC 4.2.1.-)
NAD + PLCT <=> NADH + H+ + Phenylpyruvate (rxn00997; conditional)
  requires: (R)-4-hydroxyphenyllactate dehydrogenase (EC 1.1.1.222) OR hydroxyphenylpyruvate reductase (EC 1.1.1.237)
H+ + Phenylpyruvate <=> CO2 + alpha-Tolualdehyde (rxn01003; conditional)
H2O + NADP + alpha-Tolualdehyde <=> NADPH + H+ + PACT (rxn01841; conditional)
H2O + H+ + 2-Phenylacetamide <=> NH3 + PACT (rxn01843; conditional)
  requires: Aliphatic amidase amiE (EC 3.5.1.4)
NADP + PLCT <=> NADPH + H+ + Phenylpyruvate (rxn00998; conditional)
  requires: (R)-4-hydroxyphenyllactate dehydrogenase (EC 1.1.1.222) OR hydroxyphenylpyruvate reductase (EC 1.1.1.237)
Phenylpyruvate <=> enol-Phenylpyruvate (rxn01004; conditional)
  requires: phenylpyruvate tautomerase (EC 5.3.2.1)
S-Adenosyl-L-methionine + Caffeoyl-CoA <=> S-Adenosyl-homocysteine + H+ + Feruloyl-CoA (rxn01426; conditional)
H2O + Feruloyl-CoA <=> 4-Hydroxy-3-methoxyphenyl-beta-hydroxypropionyl-CoA (rxn04024; conditional)
4-Hydroxy-3-methoxyphenyl-beta-hydroxypropionyl-CoA <=> Acetyl-CoA + Vanillin (rxn04025; conditional)
Acetyl-CoA + Succinyl-CoA <=> CoA + 3-Oxoadipyl-CoA (rxn00598; conditional)
NAD + (3S)-3-Hydroxyadipyl-CoA <=> NADH + H+ + 3-Oxoadipyl-CoA (rxn04750; conditional)
  requires: (Enoyl-CoA hydratase [isoleucine degradation] (EC 4.2.1.17) AND 3-hydroxyacyl-CoA dehydrogenase (EC 1.1.1.35)) OR 3-hydroxyacyl-CoA dehydrogenase (EC 1.1.1.35)
NAD + 2-phenylethanol <=> NADH + H+ + alpha-Tolualdehyde (rxn01902; conditional)
  requires: aryl-alcohol dehydrogenase (EC 1.1.1.90)
NADH + O2 + H+ + Dihydro-3-coumaric acid => H2O + NAD + 2,3-Dihydroxyphenylpropanoate (rxn04601; conditional)
  requires: 3-(3-hydroxy-phenyl)propionate hydroxylase (EC 1.14.13.-)
O2 + 2,3-Dihydroxyphenylpropanoate => H+ + 2-Hydroxy-6-oxonona-2,4-diene-1,9-dioate (rxn03038; conditional)
  requires: 2,3-dihydroxyphenylpropionate 1,2-dioxygenase (EC 1.13.11.-) OR 3-carboxyethylcatechol 2,3-dioxygenase (EC 1.13.11.16)
H2O + 2-Hydroxy-6-oxonona-2,4-diene-1,9-dioate => Succinate + H+ + Oxopent-4-enoate (rxn01895; conditional)
  requires: 2-hydroxy-6-ketonona-2,4-dienedioic acid hydrolase (EC 3.7.1.-)
NADH + O2 + H+ + 3-Coumaric acid => H2O + NAD + 2,3-dihydroxicinnamic acid (rxn04602; conditional)
  requires: 3-(3-hydroxy-phenyl)propionate hydroxylase (EC 1.14.13.-)
O2 + 2,3-dihydroxicinnamic acid => H+ + 2-Hydroxy-6-ketononatrienedioate (rxn04603; conditional)
  requires: 2,3-dihydroxyphenylpropionate 1,2-dioxygenase (EC 1.13.11.-) OR 3-carboxyethylcatechol 2,3-dioxygenase (EC 1.13.11.16)
H2O + 2-Hydroxy-6-ketononatrienedioate => H+ + Fumarate + Oxopent-4-enoate (rxn04604; conditional)
  requires: 2-hydroxy-6-ketonona-2,4-dienedioic acid hydrolase (EC 3.7.1.-)
H2O + 5-Carboxy-2-pentenoyl-CoA <=> (3S)-3-Hydroxyadipyl-CoA (rxn04751; conditional)
S-Adenosyl-L-methionine + Cathine <=> S-Adenosyl-homocysteine + H+ + (+)-Pseudoephedrine (rxn12110; conditional)
S-Adenosyl-L-methionine + Norephedrine <=> S-Adenosyl-homocysteine + H+ + Ephedrine (rxn12112; conditional)
NAD + Ephedrine <=> NADH + 2 H+ + (R)-2-Methylimino-1-phenylpropan-1-ol (rxn02580; conditional)
NADH + Acetate + 2 H+ + 4-Hydroxybenzoate <=> 2 H2O + NAD + 4-Coumarate (rxn00970; gapfilling)
ATP + CoA + 4-Coumarate <=> PPi + AMP + 4-Coumaroyl-CoA (rxn01182; conditional)
NADH + H+ + (E)-Cinnamate <=> NAD + Phenylpropanoate (rxn01610; conditional)
NADH + O2 + H+ + Phenylpropanoate => NAD + cis-3-(3-carboxyethyl)-3,5-cyclohexadiene-1,2-diol (rxn04597; conditional)
  requires: 3-phenylpropionate dioxygenase, alpha subunit (EC 1.14.12.19) OR 3-phenylpropionate dioxygenase, beta subunit (EC 1.14.12.19) OR (3-phenylpropionate dioxygenase ferredoxin subunit AND 3-phenylpropionate dioxygenase ferredoxin--NAD(+) reductase component (EC 1.18.1.3))
NAD + cis-3-(3-carboxyethyl)-3,5-cyclohexadiene-1,2-diol <=> NADH + H+ + 2,3-Dihydroxyphenylpropanoate (rxn04599; conditional)
  requires: 2,3-dihydroxy-2,3-dihydro-phenylpropionate dehydrogenase (EC 1.3.1.-)
NADPH + O2 + H+ + (E)-Cinnamate <=> H2O + NADP + 4-Coumarate (rxn01611; conditional)
NADPH + O2 + H+ + (E)-Cinnamate <=> H2O + NADP + trans-2-Hydroxycinnamate (rxn01612; conditional)
NAD + Melilotate <=> NADH + H+ + trans-2-Hydroxycinnamate (rxn02633; conditional)
NADH + O2 + H+ + Melilotate => H2O + NAD + 2,3-Dihydroxyphenylpropanoate (rxn02416; conditional)
  requires: 3-(3-hydroxy-phenyl)propionate hydroxylase (EC 1.14.13.-) OR melilotate 3-monooxygenase (EC 1.14.13.4)
NAD + CoA + Benzoylformate <=> NADH + CO2 + Benzoyl-CoA (rxn01772; conditional)
Glycine + Benzoyl-CoA <=> CoA + H+ + Hippurate (rxn01773; conditional)
Acetyl-CoA + D-Phenylalanine <=> CoA + H+ + N-Acetyl-D-phenylalanine (rxn02754; conditional)
NADH + O2 + PACT <=> H2O + NAD + 2-Hydroxyphenylacetate (rxn03783; conditional)
Glycine + Phenylacetyl-CoA <=> CoA + H+ + Phenylacetylglycine (rxn04073; conditional)
NADH + O2 + H+ + (E)-Cinnamate => NAD + cis-3-(3-Carboxyethenyl)-3,5-cyclohexadiene-1,2-diol (rxn04598; conditional)
  requires: 3-phenylpropionate dioxygenase, alpha subunit (EC 1.14.12.19) OR 3-phenylpropionate dioxygenase, beta subunit (EC 1.14.12.19)
NAD + cis-3-(3-Carboxyethenyl)-3,5-cyclohexadiene-1,2-diol <=> NADH + H+ + 2,3-dihydroxicinnamic acid (rxn04600; conditional)
  requires: 2,3-dihydroxy-2,3-dihydro-phenylpropionate dehydrogenase (EC 1.3.1.-)
H2O + 2 Chinone + Phenylacetyl-CoA <=> 2 Quinol + Phenylglyoxylyl-CoA (rxn04999; conditional)
H2O + Phenylglyoxylyl-CoA <=> CoA + H+ + Benzoylformate (rxn05047; conditional)